PPIAP16 (Homo sapiens): relations recorded in Comparative Toxicogenomics Database

PPIAP16 is affected by aristolochic acid A [PMID 33212167].